The Phage T1 Holin (T1 Holin) Family (TC 1.E.37)
================================================

Transporter Classification Database family. Class 1: Channels/Pores; subclass 1.E: Holins.

This family is represented in enterobacterial phages T1, RTP and F20 as well as Klebsiella phage KP36 and Escherichia phage ADB-2. All of these possess a putative holin that share a high level of identity. Additionally, Gp9 of E. coli phage phiE49 is similar in sequence. These proteins are short (55-71 aas) and have a single TMS (Catalão et al. 2012).